Reaction: diphosphate (MNXM11) + a jasmonyl-L-amino acid (MNXM491475) + AMP (MNXM728294) = an L-alpha-amino acid (MNXM381) + ATP (MNXM3) + a jasmonate (MNXM733251)
Not balanced or not checked.
Compounds:
- diphosphate (MNXM11; chebi:33019), HO7P2, charge -3, SMILES [H]OP(=O)([O-])OP(=O)([O-])[O-]
- a jasmonyl-L-amino acid (MNXM491475; chebi:136183), C14H19NO4*, charge -1, SMILES [*][C@H](NC(=O)CC1CCC(=O)C1C/C=C\CC)C(=O)[O-]
- AMP (MNXM728294; chebi:456215), C10H12N5O7P, charge -2, SMILES NC1=NC=NC2=C1N=CN2[C@@H]1O[C@H](COP(=O)([O-])[O-])[C@@H](O)[C@H]1O
- an L-alpha-amino acid (MNXM381; chebi:59869), C2H4NO2*, charge 0, SMILES [*][C@H]([NH3+])C(=O)[O-]
- ATP (MNXM3; chebi:30616), C10H12N5O13P3, charge -4, SMILES NC1=NC=NC2=C1N=CN2[C@@H]1O[C@H](COP(=O)([O-])OP(=O)([O-])OP(=O)([O-])[O-])[C@@H](O)[C@H]1O
- a jasmonate (MNXM733251; chebi:136184), C12H17O3, charge -1, SMILES CC/C=C\CC1C(=O)CCC1CC(=O)[O-]

The same reaction in each source database:
- MetaCyc: a jasmonate + an L-amino acid + ATP => a jasmonoyl-L-amino acid + AMP + diphosphate + H+
- Rhea: a jasmonate + an L-alpha-amino acid + ATP = a jasmonyl-L-amino acid + AMP + diphosphate + H(+)

Names: jasmonoyl--L-amino acid ligase
EC numbers: 6.3.2.52 (jasmonoyl--L-amino acid ligase)
Source identifiers: MetaCyc RXN-18494, Rhea 55772
MetaNetX MNXR170575
